The pathway for isobutanol production
Engineering the isobutanol biosynthetic pathway in Escherichia coli by comparison of three aldehyde reductase/alcohol dehydrogenase genes. Shota Atsumi, et al. Appl Microbiol Biotechnol. 2010 Jan;85(3):651-657. PMC2802489, F1

The pathway for isobutanol production. The KDC-dependent synthetic pathway for isobutanol production. AlsS acetolactate synthase, IlvC acetohydroxy acid isomeroreductase, IlvD dihydroxy-acid dehydratase, Kdc 2-ketoacid decarboxylase, Adh alcohol dehydrogenase

Possible Homo sapiens genes, matched automatically to the figure's text: ADHFE1, ADH5, ADH7, ADH4, ADH1A, ADH1C, ADH6, ADH1B
